MNXR158345: HMR 0419

Reaction: tetracosatetraenoic acid n-6 [side 1] + H(+) [side 2] + ADP [side 2] + phosphate [side 2] = tetracosatetraenoic acid n-6 [side 2] + ATP [side 2] + H2O [side 2]
Mass and charge balanced. Transport between compartments.
Compounds:
- tetracosatetraenoic acid n-6 (MNXM12999; chebi:187924), C24H40O2, charge 0, SMILES CCCCCCCCCCCCCCC/C=C/C=C/C=C/C=C/C(=O)O
- H(+) (MNXM1; mnx:PROTON), H, charge 1, SMILES [H+]
- ADP (MNXM40333; chebi:456216), C10H12N5O10P2, charge -3, SMILES NC1=NC=NC2=C1N=CN2[C@@H]1O[C@H](COP(=O)([O-])OP(=O)([O-])[O-])[C@@H](O)[C@H]1O
- phosphate (MNXM9; chebi:43474), HO4P, charge -2, SMILES [H]OP(=O)([O-])[O-]
- ATP (MNXM3; chebi:30616), C10H12N5O13P3, charge -4, SMILES NC1=NC=NC2=C1N=CN2[C@@H]1O[C@H](COP(=O)([O-])OP(=O)([O-])OP(=O)([O-])[O-])[C@@H](O)[C@H]1O
- H2O (WATER; mnx:WATER), H2O, charge 0, SMILES [H]O[H]

The same reaction in each source database:
- BiGG HMR_0419 (HMR 0419): ADP C10H12N5O10P2 [cytosol] + H+ [cytosol] + Phosphate [cytosol] + Tetracosatetraenoic acid n-6 [extracellular] = ATP C10H12N5O13P3 [cytosol] + H2O H2O [cytosol] + Tetracosatetraenoic acid n-6 [cytosol]
